3,4-dihydroxybenzoate biosynthesis in Mycosarcoma maydis (Corn smut fungus) (Ustilago maydis)

Class: Aromatic compound metabolism

Sub-pathway: 3,4-dihydroxybenzoate from 3-dehydroquinate
Step 1 of 2: Catabolic 3-dehydroquinase, gene UMAG_00053, UniProt Q4PIL0, EC 4.2.1.10
  3-dehydroquinate = 3-dehydroshikimate + H2O [RHEA:21096]
  Function: Is involved in the catabolism of quinate. Allows the utilization of quinate as carbon source via the beta-ketoadipate pathway.
  Evidence for the pathway: by sequence model
